Suyama2022 - Bordetella pertussis iMAT models (BioModels MODEL2205270001): genome-scale metabolic model of Bordetella pertussis
Proteomic expression data was integrated into a manually curated base Bordetella pertussis metabolic model (iBP1870). This study included preoteomic expression from cells grown in biofilm and planktonic conditions. Also included are models created using expression data de Gouw et al. Bordetella pertussis biofilm studies. Models were generated using the iMAT implemented in the Cobra Toolbox.

The model has 161 reactions, 151 metabolites and 197 genes. Metabolites by compartment: cytosol 113, periplasm 20, extracellular space 18.

Subsystems (reactions, genes):
- cell: 161, 197